hsa-miR-328-3p
Homo sapiens, DIANA-TarBase

Experimentally supported targets (83):
- LENG8 (leukocyte receptor cluster member 8)
- USP8 (ubiquitin specific peptidase 8)
- NOL7 (nucleolar protein 7)
- SBNO2 (strawberry notch homolog 2)
- PDAP1 (PDGFA associated protein 1)
- ZC3H7A (zinc finger CCCH-type containing 7A)
- PTPRN (protein tyrosine phosphatase receptor type N)
- C19orf48P (chromosome 19 open reading frame 48, pseudogene)
- SEPTIN3 (septin 3)
- RPL10 (ribosomal protein L10)
- FOXJ2 (forkhead box J2)
- YME1L1 (YME1 like 1 ATPase)
- KMT2A (lysine methyltransferase 2A)
- KIF13B (kinesin family member 13B)
- KPNA6 (karyopherin subunit alpha 6)
- SUSD6 (sushi domain containing 6)
- FERMT2 (FERM domain containing kindlin 2)
- KDM5C (lysine demethylase 5C)
- EFL1 (elongation factor like GTPase 1)
- NPTX2 (neuronal pentraxin 2)
- ARMCX3 (armadillo repeat containing X-linked 3)
- PRKAA1 (protein kinase AMP-activated catalytic subunit alpha 1)
- SLC2A1 (solute carrier family 2 member 1)
- PRRC2A (proline rich coiled-coil 2A)
- SERBP1 (SERPINE1 mRNA binding protein 1)
- ALS2 (alsin Rho guanine nucleotide exchange factor ALS2)
- NUP58 (nucleoporin 58)
- MROH1 (maestro heat like repeat family member 1)
- NARF (nuclear prelamin A recognition factor)
- IRF2BP2 (interferon regulatory factor 2 binding protein 2)
- SLIT1 (slit guidance ligand 1)
- PRP4K (pre-mRNA processing factor kinase PRP4K)
- KLC3 (kinesin light chain 3)
- IQCC (IQ motif containing C)
- EWSR1 (EWS RNA binding protein 1)
- HNRNPL (heterogeneous nuclear ribonucleoprotein L)
- RPL32 (ribosomal protein L32)
- MKNK2 (MAPK interacting serine/threonine kinase 2)
- TMEM63C (transmembrane protein 63C)
- GOSR1 (golgi SNAP receptor complex member 1)
- MBTPS1 (membrane bound transcription factor peptidase, site 1)
- SATB2 (SATB homeobox 2)
- GTF2F1 (general transcription factor IIF subunit 1)
- TNF (tumor necrosis factor)
- SYDE2 (synapse defective Rho GTPase homolog 2)
- SLC35D2 (solute carrier family 35 member D2)
- SNX12 (sorting nexin 12)
- TWF1 (twinfilin actin binding protein 1)
- MAN1A2 (mannosidase alpha class 1A member 2)
- SYCN (syncollin)
- PROSER3 (proline and serine rich 3)
- BICD2 (BICD cargo adaptor 2)
- NATD1 (N-acetyltransferase domain containing 1)
- DHX40 (DEAH-box helicase 40)
- GPATCH2L (G-patch domain containing 2 like)
- HNRNPD (heterogeneous nuclear ribonucleoprotein D)
- SFRP1 (secreted frizzled related protein 1)
- RPS21 (ribosomal protein S21)
- HRK (harakiri, BCL2 interacting protein)
- STT3A (STT3 oligosaccharyltransferase complex catalytic subunit A)
- ENPP2 (ectonucleotide pyrophosphatase/phosphodiesterase 2)
- TRIOBP (TRIO and F-actin binding protein)
- EMC1 (ER membrane protein complex subunit 1)
- STX6 (syntaxin 6)
- PCDHGA5 (protocadherin gamma subfamily A, 5)
- FMO5 (flavin containing dimethylaniline monoxygenase 5)
- RAB31 (RAB31, member RAS oncogene family)
- LRCH1 (leucine rich repeats and calponin homology domain containing 1)
- NRIP1 (nuclear receptor interacting protein 1)
- DSP (desmoplakin)
- GCNT1 (glucosaminyl (N-acetyl) transferase 1)
- ZSCAN29 (zinc finger and SCAN domain containing 29)
- EPSTI1 (epithelial stromal interaction 1)
- COPS3 (COP9 signalosome subunit 3)
- JADE2 (jade family PHD finger 2)
- PAG1 (phosphoprotein membrane anchor with glycosphingolipid microdomains 1)
- RPL22 (ribosomal protein L22)
- ENSG00000188987
- TBL2 (transducin beta like 2)
- CDC42SE2 (CDC42 small effector 2)
- SLC39A7 (solute carrier family 39 member 7)
- AHNAK (AHNAK nucleoprotein)
- FLII (FLII actin remodeling protein)
